# Infantile myofibromatosis
KEGG disease H01910
Category: Neoplasm

Infantile myofibromatosis (IM) is a benign fibrous tumour of infancy. The most common mode of presentation is with multiple subcutaneous swellings. Most IM lesions occur in neonates or infants under 24 months of age, with few reports of adult onset. It can occur in three forms: solitary, multicentric or generalised. The solitary form is the commonest and occurs as a single cutaneous nodule. The multicentric form involves the skin, subcutaneous tissues, muscles, and bone. The course is generally benign, with no metastases and regression of the tumor over a period of 12 to 18 months. The generalized form is associated with visceral involvement. This condition has serious prognostic implications as there is a 76% mortality from cardiopulmonary or gastrointestinal complications. While most cases of IM appear to be sporadic, there have been several reports of autosomal dominant inheritance pattern. Mutations in the PDGFRB and NOTCH3 genes were recently identified in patients with IM. Treatment options vary widely. Solitary and even multicentric lesions that are confined to the skin and subcutaneous tissues without visceral involvement frequently regress spontaneously. However, calcification and atrophic scars can remain after lesion regression. Extensive surgery has been reported to be beneficial for multicentric disease, as has chemotherapy.

## Genes
  (IMF1) PDGFRB (platelet derived growth factor receptor beta)
  (IMF2) NOTCH3 (notch receptor 3)

## Pathways
  Notch signaling pathway (hsa04330)

## Networks
  NOTCH signaling (nt06511)

## Classification
  Human diseases in ICD-11 classification > 02 Neoplasms > Benign neoplasms, except of lymphoid, haematopoietic, central nervous system or related tissues > Benign neoplasms except of mesenchymal origin > Benign cutaneous neoplasms > 2F23  Benign dermal fibrous or fibrohistiocytic neoplasms
  Pathway-based classification of diseases > Signal transduction > nt06511  NOTCH signaling

## Cross-references
  ICD-11: 2F23.Y
  OMIM: 228550 615293

## References
  Chung EB and Enzinger FM. Infantile myofibromatosis. PMID:7284977
  Gopal M et al. Infantile myofibromatosis. Pediatr Surg Int 24:287-91 (2008) PMID:7284977
  Mashiah J et al. Infantile myofibromatosis: a series of 28 cases. J Am Acad Dermatol 71:264-70 (2014) doi:10.1016/j.jaad.2014.03.035
  Amano S et al. Infantile myofibroma: a firm, round plaque in an infant. Dermatol Online J 21:13030/qt6b86m5q5 (2015)
  Masek J and Andersson ER. The developmental biology of genetic Notch disorders. Development 144:1743-1763 (2017) doi:10.1242/dev.148007
  Martignetti JA et al. Mutations in PDGFRB cause autosomal-dominant infantile myofibromatosis. Am J Hum Genet 92:1001-7 (2013) doi:10.1016/j.ajhg.2013.04.024
